RAS-mediated signal transduction pathways and post-translational modification of RAS
Therapeutic Approaches to RAS Mutation. Aaron J Scott, et al. Cancer J. ;22(3):165-174. PMC4959441, F1

RAS-mediated signal transduction pathways and post-translational modification of RAS. (A) The RAS-RAF-MEK-ERK is commonly implicated as the primary signaling pathway of RAS. Ligand activated RTKs in turn activate GEFs, which catalyze the formation of RAS-GDP, the inactive form, into RAS-GTP, the active form. RAS-GTP then acts on multiple downstream effectors, including PI3K and RAL pathways. (B) Post-translational modification of RAS C termini include multiple enzyme-catalyzed lipidation processes. Farnesylation (blue diamond) occurs on the Cys of the conserved CAAX region of the C termini. RAS then undergoes a proteolytic clearvage of AAX and carboxymethalation. The isoforms HRAS, NRAS, and KRas4A additionally undergo palmitoylation (orange diamond). PDEδ and Galactin escort RAS for its ultimate recruitment into the plasma membrane. * Indicates enzymes currently targeted in studies for RAS inhibition related to RAS trafficking.

Candidate Homo sapiens genes, from OCR of the figure and alias matching: EGFR, COCH, RALGDS, RALA, RALB, RCE1, MTOR
Candidate Mus musculus genes, from OCR of the figure and alias matching: Egfr, ras, Och, Ralgds, Nras, Rala, Ralb, Rce1, Fut2b, Mtor
